# Rho GTPase-activating protein 15
KEGG ortholog K20637
Symbol: ARHGAP15

## Functional classification
KEGG Orthology (KO) > Brite Hierarchies > Protein families: genetic information processing > Membrane trafficking
Membrane trafficking > Others > Rho GTPase associated proteins > Rho GTPase-activating proteins

## Genes in model organisms
Homo sapiens (human): ARHGAP15
Mus musculus (house mouse): Arhgap15
Drosophila melanogaster (fruit fly): RhoGAP18B
Rattus norvegicus (rat): Arhgap15
Danio rerio (zebrafish): arhgap15

## Cross-references
GO: 0005096

## References
Seoh ML et al. ArhGAP15, a novel human RacGAP protein with GTPase binding property. FEBS Lett 539:131-7 (2003) doi:10.1016/S0014-5793(03)00213-8
